A mathematical model

Component input_values
  values: ANU = 0.925271, ADHMV = 1, PAMK = 1, ATRRFB = 1, MYOGRS = 1, ARM = 1.16463, VIM = 1.00076, AVE = 1, ANUVN = 1, PC = 16.9144 mmHg, RBF = 1.22057 L per minute, VVR = 2.50967 litre, VV6 = 0.0101913 litre, VV7 = 0.00366525 litre, ATRVFB = 0 litre, VP = 3.00449 litre, VRC = 2.00439 litre, HPR = 1.00237, HMD = 1, AUH = 1.00012, OSA = 0.97287, HPL = 1.00163, AMM = 1, AUM = 1.00066, AU = 1.00022

This is Guyton Model: Circulatory Dynamics (CellML model, repository ModelEngineering/ExplorerSB).

Publication: PMID 4334846

This CellML model has not been validated. The equations in this file may contain errors and the output from the model may not conform to the results from the MODSIM program. Due to the differences between procedural code (in this case C-code) and declarative languages (CellML), some aspects of the original model were not able to be encapsulated by the CellML model (such as the damping of variables). Work is underway to fix these omissions and validate the CellML model. We also anticipate that many of these problems will be fixed when the CellML 1.0 models are combined in a CellML 1.1 format.
Arthur Guyton (1919-2003) was an American physiologist who became famous for his 1950s experiments in which he studied the physiology of cardiac output and its relationship with the peripheral circulation. The results of these experiments challenged the conventional wisdom that it was the heart itself that controlled cardiac output. Instead Guyton demonstrated that it was the need of the body tissues for oxygen which was the real regulator of cardiac output. The "Guyton Curves" describe the relationship between right atrial pressures and cardiac output, and they form a foundation for understanding the physiology of circulation.
The Guyton model of fluid, electrolyte, and circulatory regulation is an extensive mathematical model of human circulatory physiology, capable of simulating a variety of experimental conditions, and contains a number of linked subsystems relating to circulation and its neuroendocrine control.
This is a CellML translation of the Guyton model of the regulation of the circulatory system. The complete model consists of separate modules each of which characterise a separate physiological subsystems. The Circulation Dynamics is the primary system, to which other modules/blocks are connected. The other modules characterise the dynamics of the kidney, electrolytes and cell water, thirst and drinking, hormone regulation, autonomic regulation, cardiovascular system etc, and these feedback on the central circulation model. The CellML code in these modules is based on the C code from the programme C-MODSIM created by Dr Jean-Pierre Montani.
This particular CellML model describes the flow of blood around the circuit from arteries, to veins, to heart, to lungs, and back to heart again. It also calculates the resistances and the effect of various factors on the resistances. In other words, this section presents the basic hemodynamics of the circulatory system.
There are several publications referring to the Guyton model. One of these papers is cited below:
Circulation: Overall Regulation, A.C. Guyton, T.G. Coleman, and H.J. Granger, 1972, Annual Review of Physiology , 34, 13-44. PubMed ID: 4334846